BioModels MODEL1808080001: Susree2018 - Effect of coated platelets on thrombin generation

Publication: PMID 29782929
Annotated as: GO:0007596

Mathematical model of blood coagulation that simulates the effect of coated platelets on thrombin generation.
Publication: Coated platelets introduce significant delay in onset of peak thrombin production: Theoretical predictions. | Susree M, Panteleev MA, Anand M | Journal of theoretical biology , 9/ 2018 , Volume 453 , pages: 108-116 , PubMed ID: 29782929 | Department of Chemical Engineering, Indian Institute of Technology Hyderabad, Kandi, Sangareddy, 502285 Telangana, India. | Platelets play a crucial role in the initiation, progress, termination as well as regulation of blood coagulation. Recent studies have confirmed that not all but only a small percentage of thrombin-activated platelets ("coated" platelets) exhibit procoagulant properties (namely the expression of phosphatidylserine binding sites) required for the acceleration and progress of coagulation. A mechanistic model is developed for in vitro coagulation whose key features are distinct equations for coated platelets, thrombin dose-dependence for coated platelets, and competitive binding of coagulation factors to platelet membrane. Model predictions show significant delay in the onset of peak Va production, and peak thrombin production when dose-dependence is incorporated instead of a fixed theoretical maximum percentage of coated platelets. Further, peak thrombin concentration is significantly overestimated when either fractional presence of coated platelets is ignored (by 299.4%) or when dose-dependence on thrombin is ignored (by 24.7%).

Compartments: compartment (size 1)

Species
- TF: initial 0.025; fixed
- VII: initial 10; fixed
- TF:VII: symbol TF_VII; initial 0; fixed
- VIIa: initial 0.1; fixed
- TF:VIIa: symbol TF_VIIa; initial 0; fixed
- XI: initial 30; fixed
- XIa: initial 0.003; fixed
- IX: initial 90; fixed
- IXa: initial 0.009; fixed
- X: initial 170; fixed
- Xa: initial 0.017; fixed
- II: initial 1400; fixed
- IIa: initial 0.14; fixed
- RP: initial 10; fixed
- AP: initial 0.001; fixed
- VIII: initial 0.7; fixed
- VIIIa: initial 7e-05; fixed
- V: initial 20; fixed
- Va: initial 0.002; fixed
- I: initial 7000; fixed
- Ia: initial 0.7; fixed
- TFPI: initial 2.5; fixed
- Xa:TFPI: symbol Xa_TFPI; initial 0; fixed
- ATIII: initial 3400; fixed
- a1AT: initial 45000; fixed
- CP: initial 3.584e-07; fixed
- PS: initial 346; fixed
- IXa_m: initial 4.94269e-07; fixed
- VIIIa_m: initial 8.0933e-08; fixed
- Xa_Va_m: initial 3.61477e-08; fixed
- X_m: initial 0.000984485; fixed
- II_m: initial 0.00156379; fixed
- Va_m: initial 7.21127e-07; fixed

Rules and equations
- delta = {1 if Dummy_variable = 0; otherwise {0.12 if Dummy_variable = 1; otherwise 0.00106 * IIa + 0.00021}}
- CP = delta * AP
- Va_m = 3000 * CP * Va / (K_D5 + Va)
- Xa_Va_m = Xa * Va_m / (K_D_PRO * (1 + PS / K_i + Xa / K_D_PRO) + Va_m)
- k_eff_7_9 = 3.333e-06 / delta
- k_eff = 0.0005 / delta
- k_eff_7_10 = 0.0001667 / delta
- Quantity1 = 25000 * CP / (1 + (IX + IXa) / K_D9 + (X + Xa) / K_D10 + II / K_D2 + (VIII + VIIIa) / K_D8)
- IXa_m = Quantity1 * IXa / K_D9
- VIIIa_m = Quantity1 * VIIIa / K_D8
- X_m = Quantity1 * X / K_D10
- II_m = Quantity1 * II / K_D2
- time_scaled = time / 4.5
- d(TF)/dt = (-k_T7) * TF * VII + k_T7_0 * TF_VII - k_T7a * TF * VIIa + k_T7a_0 * TF_VIIa
- d(VII)/dt = (-k_TF7) * TF_VIIa * VII - k_2_7 * IIa * VIII / (k_M_2_7 + VII) - 0 * k_T7 * TF * VII + 0 * k_T7_0 * TF_VII
- d(TF_VII)/dt = k_T7 * TF * VII - k_T7_0 * TF_VII - k_10_T7 * Xa * TF_VII - k_2_7 * IIa * TF_VII / (k_M_2_7 + TF_VII)
- d(VIIa)/dt = k_TF7 * TF_VIIa * VII + k_2_7 * IIa * VII / (k_M_2_7 + VII) - 0 * k_T7a * TF * VIIa + 0 * k_T7a_0 * TF_VIIa
- d(TF_VIIa)/dt = k_T7a * TF * VIIa - k_T7a_0 * TF_VIIa + k_10_T7 * Xa * TF_VII + k_2_7 * IIa * TF_VII / (k_M_2_7 + TF_VII) - h_7_AT * ATIII * TF_VIIa - h_7_TFPI * Xa_TFPI * TF_VII
- d(XI)/dt = (-k_eff) * 1500 * CP * XI * IIa
- d(XIa)/dt = k_eff * 250 * CP * XI * IIa - h_11_A3 * XIa * ATIII - h_11_L1 * XIa * a1AT
- d(IX)/dt = (-k_eff_7_9) * CP * VIIa * IX - k_9 * XIa * IX / (K_9M + IX)
- d(IXa)/dt = k_eff_7_9 * CP * VIIa * IX + k_9 * XIa * IX / (K_9M + IX) - h_9 * IXa * ATIII
- d(X)/dt = (-k_eff_7_10) * CP * VIIa * X - k_10 * IXa_m * VIIIa_m * X_m / (K_D_TEN * (k_10M + X_m))
- d(Xa)/dt = k_eff_7_10 * CP * VIIa * X + k_10 * IXa_m * VIIIa_m * X_m / (K_D_TEN * (k_10M + X_m)) - h_10_TP * TFPI * Xa + h_10_TP_0 * Xa_TFPI - h_10_AT * ATIII * Xa
- d(II)/dt = (-k_2t) * Xa * II - k_2_K_2M * delta * Xa_Va_m * II_m / CP
- d(IIa)/dt = k_2t * Xa * II - h_2 * ATIII * IIa + k_2_K_2M * delta * Xa_Va_m * II_m / CP
- d(RP)/dt = (-kp * RP * IIa) / (K_pM + 0 * RP + 1 * IIa)
- d(AP)/dt = kp * RP * IIa / (K_pM + 0 * RP + 1 * IIa)
- d(VIII)/dt = (-k_8) * IIa * VIII / (K_8M + VIII)
- d(VIIIa)/dt = k_8 * IIa * VIII / (K_8M + VIII) - h_8 * VIIIa
- d(V)/dt = (-k_5) * IIa * V / (K_5M + V)
- d(Va)/dt = k_5 * IIa * V / (K_5M + V) - h_5 * Va
- d(I)/dt = (-k_f) * IIa * I / (K_fM + 0 * I)
- d(Ia)/dt = k_f * IIa * I / (K_fM + 0 * I)
- d(TFPI)/dt = (-h_10_TP) * Xa * TFPI + h_10_TP_0 * Xa_TFPI
- d(Xa_TFPI)/dt = h_10_TP * Xa * TFPI - h_10_TP_0 * Xa_TFPI - h_7_TFPI * TF_VIIa * Xa_TFPI
- d(ATIII)/dt = (-ATIII) * (h_10_AT * Xa + h_9 * IXa + h_2 * IIa + k_TF7 * TF_VIIa + h_11_A3 * XIa)
- d(a1AT)/dt = (-h_11_L1) * XIa * a1AT

Parameters
K_i = 200; K_D9 = 12; K_D10 = 113.8; K_D2 = 590; K_D8 = 0.57; K_D5 = 2.98; kp = 0.09; K_pM = 2.4; k_T7 (k_T7+) = 0.0032; k_T7_0 (k_T7-) = 0.0031; k_T7a (k_T7a+) = 0.023; k_T7a_0 (k_T7a-) = 0.0031
k_TF7 = 0.00044; k_10_T7 (k_10,T7) = 0.006667; k_2_7 (k_2,7) = 0.061; k_M_2_7 (k_M_2,7) = 2700; h_7_AT = 4.5e-07; h_7_TFPI = 0.05; h_11_A3 = 2.667e-05; h_11_L1 = 2.167e-07; k_9 = 0.1833; K_9M = 160; h_9 = 0.0002223; K_D_TEN = 0.56
k_10 = 8.334; k_10M = 63; h_10_AT = 3.05e-06; h_10_TP (h_10_TP+) = 0.0008667; h_10_TP_0 (h_10_TP) = 0.000333; k_2t = 7.5e-06; k_2_K_2M (k_2/K_2M) = 4.63e-05; h_2 = 4.816e-06; k_8 = 0.9; K_8M = 147; h_8 = 0.0037; k_5 = 0.233
K_5M = 71.7; K_D_PRO (K_D,PRO) = 0.118; h_5 = 0.0028; k_f = 59; K_fM = 3160; Dummy_variable = 2